MNXR186268: reaction in the MetaNetX namespace

Reaction: N-terminal-L-Serine (MNXM1091373) + L-methionine (MNXM738804) = N-terminal L-methionyl-L-serine residue (MNXM163491) + H2O (WATER)
Not balanced or not checked.

The same reaction in each source database:
- ModelSEED rxn45376: H2O + L-methionyl-L-seryl-Protein = L-Methionine + N-terminal-L-Serine
